Pathway figure: Schematic diagram depicting CCN1 induction of tip cell identity through interplay of integrin AvB3/VEGFR2 with Hippo pathway
Paper: CCN1 interlinks integrin and hippo pathway to autoregulate tip cell activity. Myo-Hyeon Park, et al. eLife. 2019;8:e46012. PMC6726423, F8
Possible Mus musculus genes, matched automatically to the figure's text: Ccn1, Cdc42, tip

Caption: CCN1 in the milieu is sensed by ECs by binding to membrane integrin αvβ3 and VEGFR2 receptors, thus activating the MAPK and PI3K-YAP/TAZ signalling pathways, leading to activation of YAP/TAZ. YAP/TAZ transfer to the nucleus facilitates transcriptional regulation of CCN1, which may sustain the CCN1-VEGFR2-MAPK, PI3K-YAP/TAZ signalling circuit for maintaining tip cell activity in ECs. In addition, CCN1-induced mDia1 is necessary for YAP/TAZ activation and leads to induce filopodia formation through increased Cdc42 Rho GTPase activity.
